A lipid-related gene of Arabidopsis thaliana (LIPID MAPS Proteome Database).

EC Number: 2.3.1.225
Catalytic Activity: Palmitoyl-CoA + [protein]-L-cysteine = [protein]-S-palmitoyl-L-cysteine + CoA.
Function: Palmitoyl acyltransferase. {ECO:0000250}.
Similarity: Belongs to the DHHC palmitoyltransferase family. {ECO:0000305}.
Similarity: Contains 1 DHHC-type zinc finger. {ECO:0000255 PROSITE-ProRule:PRU00067}.
Subcellular Location: Cell membrane {ECO:0000305}; Multi-pass membrane protein {ECO:0000305}. Cytoplasmic vesicle membrane {ECO:0000305}; Multi-pass membrane protein {ECO:0000305}.
GO function: protein-cysteine S-palmitoyltransferase activity (IEA); zinc ion binding (IEA)
GO component: cytoplasmic vesicle (IEA); integral component of membrane (IEA); plasma membrane (IDA)
Domains: Zinc finger, DHHC-type, palmitoyltransferase

The entry described above is AT3G22180, DHHC-type zinc finger family protein (Arabidopsis thaliana).